Formylphosphonate (cpd17929) in ModelSEED biochemistry

formula CHO4P, charge -2; SMILES O=CP(=O)([O-])[O-]; InChIKey DEBRGDVXKPMWQZ-UHFFFAOYSA-L

Synonyms: Formylphosphonic acid; Phosphonoformaldehyde; phosphonoformaldehyde

KEGG C17943; MetaCyc CPD-11736

Formed in:
- Hydroxymethylphosphonate => 3 H+ + Formylphosphonate (rxn15829)
- Hydroxymethylphosphonate + Donor-H2 <=> 5 H+ + Formylphosphonate + Acceptor (rxn21148)
Consumed in:
- Formylphosphonate => Foscarnet (rxn15830)
- H2O + H+ + Formylphosphonate + Acceptor <=> Foscarnet + Donor-H2 (rxn21147)
- H2O + NADP + Formylphosphonate <=> NADPH + 2 H+ + Foscarnet (rxn45796)
- NADPH + 2 H+ + Formylphosphonate => NADP + Hydroxymethylphosphonate (rxn47568)